MNXR121371: reaction in the MetaNetX namespace

Reaction: UDP-N-acetyl-alpha-D-galactosamine (MNXM1100890) + Gro-P-beta-D-ManNAc-(1->4)-alpha-D-GlcNAc-PP-Und (MNXM21147) = UMP (MNXM1104823) + GalNAc-P-Gro-P-ManNAc-GlcNAc-PP-undecaprenol (MNXM164785) + H(+) (MNXM1)
Mass and charge balanced.
Compounds:
- UDP-N-acetyl-alpha-D-galactosamine (MNXM1100890; chebi:67138), C17H25N3O17P2, charge -2, SMILES CC(=O)N[C@H]1[C@@H](OP(=O)([O-])OP(=O)([O-])OC[C@H]2O[C@@H](N3C=CC(=O)NC3=O)[C@H](O)[C@@H]2O)O[C@H](CO)[C@H](O)[C@@H]1O
- Gro-P-beta-D-ManNAc-(1->4)-alpha-D-GlcNAc-PP-Und (MNXM21147; metacycM:CPD-5802), C74H122N2O22P3, charge -3, SMILES CC(=O)N[C@@H]1[C@H](OC2[C@@H](CO)O[C@H](OP(=O)([O-])OP(=O)([O-])OC/C=C(/C)CC/C=C(/C)CC/C=C(/C)CC/C=C(/C)CC/C=C(/C)CC/C=C(/C)CC/C=C(/C)CC/C=C(/C)CC/C=C(\C)CC/C=C(\C)CCC=C(C)C)[C@H](NC(C)=O)[C@H]2O)O[C@H](CO)[C@@H](OP(=O)([O-])OC[C@H](O)CO)[C@@H]1O
- UMP (MNXM1104823; chebi:57865), C9H11N2O9P, charge -2, SMILES O=C1C=CN([C@@H]2O[C@H](COP(=O)([O-])[O-])[C@@H](O)[C@H]2O)C(=O)N1
- GalNAc-P-Gro-P-ManNAc-GlcNAc-PP-undecaprenol (MNXM164785; metacycM:CPD-19340), C82H135N3O30P4, charge -4, SMILES CC(=O)N[C@@H]1[C@H](OC2[C@@H](CO)O[C@H](OP(=O)([O-])OP(=O)([O-])OC/C=C(/C)CC/C=C(/C)CC/C=C(/C)CC/C=C(/C)CC/C=C(/C)CC/C=C(/C)CC/C=C(/C)CC/C=C(/C)CC/C=C(\C)CC/C=C(\C)CCC=C(C)C)[C@H](NC(C)=O)[C@H]2O)O[C@H](CO)[C@@H](OP(=O)([O-])OC[C@H](O)COP(=O)([O-])O[C@@H]2O[C@H](CO)[C@H](O)[C@H](O)[C@H]2NC(C)=O)[C@@H]1O
- H(+) (MNXM1; mnx:PROTON), H, charge 1, SMILES [H+]
EC numbers: 2.4.1

The same reaction in each source database:
- MetaCyc RXN-18057: UDP-N-acetyl-alpha-D-galactosamine + Gro-P-beta-D-ManNAc-(1->4)-alpha-D-GlcNAc-PP-Und => GalNAc-P-Gro-P-ManNAc-GlcNAc-PP-undecaprenol + UMP + H+
- ModelSEED rxn44724: prenyl-P-P-GlcNAc-ManNAc-P-Gro + UDP-GalNAc = H+ + UMP + (1-O-phosphoryl-N-acetyl-beta-D-galactosaminyl)-sn-glycerophospho-4-O-N-acetyl-beta-D-mannosaminyl-(1->4)-N-acetyl-alpha-D-glucosaminyl-diphospho-ditrans,octacis-undecaprenol
